SPRED1/2 (sprouty-related, EVH1 domain containing homologs)
Signalling relations curated in SPIKE. Organism: Homo sapiens.

Family with members: SPRED1, SPRED2